Pnp (MGI:MGI:97365)
GO-CAM causal activity model. Organism: Mus musculus.

Annotated activities:
- Pnp acts causally upstream of or within purine nucleoside metabolic process (occurs in enucleate erythrocyte) [PMID 1664183, PMID 1781357, PMID 2516826, PMID 7918681]
- Pnp acts causally upstream of or within inosine catabolic process (occurs in urine) [PMID 10859343]
- Pnp acts causally upstream of or within response to gamma radiation (occurs in immature alpha-beta T cell) [PMID 10859343]
- Pnp acts causally upstream of or within purine nucleoside metabolic process (occurs in liver) [PMID 1664183, PMID 2516826, PMID 7918681]
- Pnp acts causally upstream of or within positive regulation of T cell proliferation [GO_REF:0000008, PMID 9122228]
- Pnp acts causally upstream of or within urate biosynthetic process (occurs in urine) [PMID 16964310]
- Pnp acts causally upstream of or within intrinsic apoptotic signaling pathway in response to DNA damage [PMID 10859343]
- Pnp acts causally upstream of or within GTP biosynthetic process (occurs in immature alpha-beta T cell) [PMID 10859343]
- Pnp acts causally upstream of or within purine nucleoside metabolic process (occurs in blood) [PMID 8663040]
- Pnp acts causally upstream of or within deoxyinosine catabolic process [PMID 10859343]
- Pnp acts causally upstream of or within guanosine catabolic process (occurs in urine) [PMID 10859343]
- Pnp acts causally upstream of or within apoptotic mitochondrial changes [PMID 10859343]
- Pnp acts causally upstream of or within purine nucleoside metabolic process (occurs in spleen) [PMID 1664183]
- Pnp acts causally upstream of or within inosine catabolic process (occurs in blood) [PMID 16964310]
- Pnp acts causally upstream of or within positive regulation of DNA repair [PMID 10859343]
- Pnp acts causally upstream of or within purine nucleoside metabolic process (occurs in heart) [PMID 2516826]
- Pnp acts causally upstream of or within deoxyguanosine catabolic process (occurs in urine) [PMID 10859343]
- Pnp acts causally upstream of or within dGTP metabolic process (occurs in immature alpha-beta T cell) [PMID 10859343]
- Pnp acts causally upstream of or within purine nucleoside metabolic process (occurs in spleen; occurs in leukocyte) [PMID 7918681]
- Pnp acts causally upstream of or within urate biosynthetic process [GO_REF:0000008]
- Pnp acts causally upstream of or within purine nucleoside metabolic process (occurs in leukocyte; occurs in spleen) [PMID 2516826]
- Pnp acts causally upstream of or within purine nucleoside metabolic process (occurs in metanephros) [PMID 1664183, PMID 2516826]
- Pnp acts causally upstream of or within positive regulation of alpha-beta T cell differentiation [GO_REF:0000008, PMID 10859343]
- Pnp acts causally upstream of or within positive regulation of B cell differentiation [PMID 10859343]
- Pnp acts causally upstream of or within positive regulation of T cell mediated cytotoxicity [PMID 10859343]
- Pnp acts causally upstream of or within inosine catabolic process [GO_REF:0000008]
- Pnp acts causally upstream of or within purine nucleoside metabolic process (occurs in brain) [PMID 2516826, PMID 7918681]
- Pnp acts causally upstream of or within purine nucleoside metabolic process [PMID 1235912]
- Pnp acts causally upstream of or within positive regulation of alpha-beta T cell differentiation (occurs in thymus) [PMID 9122228]
- Pnp acts causally upstream of or within purine nucleoside metabolic process (occurs in thymus) [PMID 1664183, PMID 2516826]
- Pnp acts causally upstream of or within dGTP metabolic process (occurs in thymus; occurs in immature alpha-beta T cell) [PMID 9122228]
- Pnp acts causally upstream of or within negative regulation of T cell apoptotic process [PMID 10859343]
- Pnp has purine-nucleoside phosphorylase activity; occurs in spleen [PMID 1664183]
- Pnp has purine-nucleoside phosphorylase activity; occurs in metanephros [PMID 1664183, PMID 2516826]
- Pnp has purine-nucleoside phosphorylase activity; occurs in enucleate erythrocyte [PMID 1664183, PMID 2516826, PMID 7918681]
- Pnp has purine-nucleoside phosphorylase activity; occurs in liver [PMID 1664183, PMID 2516826, PMID 7918681]
- Pnp has purine-nucleoside phosphorylase activity; occurs in heart [PMID 2516826]
- Pnp has purine-nucleoside phosphorylase activity; occurs in brain [PMID 2516826, PMID 7918681]
- Pnp has purine-nucleoside phosphorylase activity; occurs in leukocyte; occurs in spleen [PMID 2516826, PMID 7918681]
- Pnp has purine-nucleoside phosphorylase activity; occurs in blood [PMID 16964310]
- Pnp has purine-nucleoside phosphorylase activity; occurs in thymus [PMID 1664183, PMID 2516826]
- Pnp has purine-nucleoside phosphorylase activity [GO_REF:0000008]
Other statements:
- Pnp (located in cytosol (part of enucleate erythrocyte)) [PMID 7918681]
- dGTP metabolic process (occurs in thymus) [PMID 9122228]
- purine nucleoside metabolic process (occurs in spleen) [PMID 2516826]
- purine nucleoside metabolic process (occurs in spleen) [PMID 7918681]
- purine-nucleoside phosphorylase activity (occurs in spleen) [PMID 2516826]
- purine-nucleoside phosphorylase activity (occurs in spleen) [PMID 7918681]